2-hydroxy-3-(5-((morpholin-4-yl)methyl)pyridin-2-yl)-1H-indole-5-carbonitrile
Homo sapiens, Comparative Toxicogenomics Database, MeSH C581774

2-hydroxy-3-(5-((morpholin-4-yl)methyl)pyridin-2-yl)-1H-indole-5-carbonitrile results in increased degradation of protein:
- RNF144B (PMID 29724995)

Interactions in context:
- 2-hydroxy-3-(5-((morpholin-4-yl)methyl)pyridin-2-yl)-1H-indole-5-carbonitrile inhibits the reaction [Estrogens deficiency results in decreased degradation of RNF144B protein] (PMID 29724995)
- benzyloxycarbonylleucyl-leucyl-leucine aldehyde inhibits the reaction [2-hydroxy-3-(5-((morpholin-4-yl)methyl)pyridin-2-yl)-1H-indole-5-carbonitrile inhibits the reaction [Estrogens deficiency results in decreased degradation of RNF144B protein]] (PMID 29724995)
- benzyloxycarbonylleucyl-leucyl-leucine aldehyde inhibits the reaction [2-hydroxy-3-(5-((morpholin-4-yl)methyl)pyridin-2-yl)-1H-indole-5-carbonitrile results in increased degradation of RNF144B protein] (PMID 29724995)
